Relations of Homo sapiens CA12 in Recon X, through Pathway Commons
Pathway Commons derived these pairs by rule from the database's reactions. Any PMIDs belong to those reactions, and may not test the pair.

CA12 catalyses a step that follows the step catalysed by ABTB2 [PMID 1657986, 7574487, 11101628, 11172051, 11676494, 12054464 and 1 more]; ALDH1L1 [PMID 7574487, 11101628, 11172051, 11676494, 14600151]; AQP8 [PMID 7574487, 11101628, 11172051, 11676494, 14600151, 15749715]; CAT [PMID 1657986, 7574487, 11101628, 11172051, 11676494, 12054464 and 1 more]; ITPA [PMID 7574487, 10727395, 11101628, 11172051, 11676494, 14600151]; RRM1 [PMID 7574487, 11101628, 11172051, 11676494, 14600151, 14722772]; RRM2 [PMID 7574487, 11101628, 11172051, 11676494, 14600151, 14722772]; RRM2B [PMID 7574487, 11101628, 11172051, 11676494, 14600151, 14722772]; SLC11A2 [PMID 7574487, 11076394, 11076396, 11101628, 11172051, 11676494 and 2 more]; SLC13A3 [PMID 7574487, 11076394, 11076396, 11101628, 11172051, 11676494 and 2 more]; SLC4A1 [PMID 1311094, 2111324, 2594752, 3015590, 7506871, 7530501 and 31 more]; SLC4A10 [PMID 7574487, 11101628, 11172051, 11676494, 14600151, 14722772]; SLC4A2 [PMID 1311094, 2111324, 2594752, 3015590, 7506871, 7530501 and 31 more]; SLC4A7 [PMID 1311094, 2111324, 7574487, 7625839, 9054574, 9235899 and 26 more]; SLC4A8 [PMID 7574487, 11101628, 11172051, 11676494, 14600151, 14722772]; SLC4A9 [PMID 1311094, 2111324, 7574487, 7625839, 9054574, 9235899 and 26 more]; SLC5A1 [PMID 2490366, 7574487, 8063771, 11024018, 11034615, 11101628 and 4 more]; SLC7A9 [PMID 7574487, 11076394, 11076396, 11101628, 11172051, 11676494 and 2 more]; SLCO1A2 [PMID 7574487, 8787677, 9007731, 9334206, 11101628, 11172051 and 3 more]; SLCO1B1 [PMID 7574487, 9007731, 9334206, 10358072, 11101628, 11172051 and 3 more]; SLCO1C1 [PMID 7574487, 9007731, 9334206, 11101628, 11172051, 11676494 and 2 more]; SLCO2A1 [PMID 7574487, 8787677, 9334206, 11101628, 11172051, 11676494 and 2 more]; SLCO2B1 [PMID 7574487, 9007731, 9334206, 11101628, 11172051, 11676494 and 2 more]; SLCO3A1 [PMID 7574487, 8787677, 9007731, 9334206, 11101628, 11172051 and 3 more]; SLCO4A1 [PMID 7574487, 8787677, 9007731, 9334206, 11101628, 11172051 and 3 more].
CA12 catalyses a step that precedes the step catalysed by ACACA [PMID 7574487, 11101628, 11172051, 11676494, 14600151]; ACACB [PMID 7574487, 11101628, 11172051, 11676494, 14600151]; AQP8 [PMID 7574487, 11101628, 11172051, 11676494, 14600151, 15749715]; ATP6V0A1 [PMID 7574487, 10224039, 11101628, 11172051, 11676494, 12628346 and 1 more]; ATP6V0A2 [PMID 7574487, 10224039, 11101628, 11172051, 11676494, 12628346 and 1 more]; ATP6V0A4 [PMID 7574487, 10224039, 11101628, 11172051, 11676494, 12628346 and 1 more]; ATP6V0B [PMID 7574487, 10224039, 11101628, 11172051, 11676494, 12628346 and 1 more]; ATP6V0C [PMID 7574487, 10224039, 11101628, 11172051, 11676494, 12628346 and 1 more]; ATP6V0D1 [PMID 7574487, 10224039, 11101628, 11172051, 11676494, 12628346 and 1 more]; ATP6V0D2 [PMID 7574487, 10224039, 11101628, 11172051, 11676494, 12628346 and 1 more]; ATP6V0E1 [PMID 7574487, 10224039, 11101628, 11172051, 11676494, 12628346 and 1 more]; ATP6V1A [PMID 7574487, 10224039, 11101628, 11172051, 11676494, 12628346 and 1 more]; ATP6V1B1 [PMID 7574487, 10224039, 11101628, 11172051, 11676494, 12628346 and 1 more]; ATP6V1B2 [PMID 7574487, 10224039, 11101628, 11172051, 11676494, 12628346 and 1 more]; ATP6V1C1 [PMID 7574487, 10224039, 11101628, 11172051, 11676494, 12628346 and 1 more]; ATP6V1C2 [PMID 7574487, 10224039, 11101628, 11172051, 11676494, 12628346 and 1 more]; ATP6V1D [PMID 7574487, 10224039, 11101628, 11172051, 11676494, 12628346 and 1 more]; ATP6V1E1 [PMID 7574487, 10224039, 11101628, 11172051, 11676494, 12628346 and 1 more]; ATP6V1E2 [PMID 7574487, 10224039, 11101628, 11172051, 11676494, 12628346 and 1 more]; ATP6V1F [PMID 7574487, 10224039, 11101628, 11172051, 11676494, 12628346 and 1 more]; ATP6V1G1 [PMID 7574487, 10224039, 11101628, 11172051, 11676494, 12628346 and 1 more]; ATP6V1G2 [PMID 7574487, 10224039, 11101628, 11172051, 11676494, 12628346 and 1 more]; ATP6V1G3 [PMID 7574487, 10224039, 11101628, 11172051, 11676494, 12628346 and 1 more]; ATP6V1H [PMID 7574487, 10224039, 11101628, 11172051, 11676494, 12628346 and 1 more]; CAD [PMID 7574487, 11101628, 11172051, 11676494, 14600151].
CA12 catalyses a step that precedes the step catalysed by GNE [PMID 4310599, 7574487, 11101628, 11172051, 11278832, 11676494 and 1 more]; ITPA [PMID 7574487, 10727395, 11101628, 11172051, 11676494, 14600151]; SLC11A2 [PMID 7574487, 11076394, 11076396, 11101628, 11172051, 11676494 and 2 more]; SLC13A3 [PMID 7574487, 11076394, 11076396, 11101628, 11172051, 11676494 and 2 more]; SLC26A1 [PMID 7574487, 11101628, 11172051, 11676494, 12759755, 14600151]; SLC26A11 [PMID 7574487, 11101628, 11172051, 11676494, 12759755, 14600151]; SLC26A2 [PMID 7574487, 11101628, 11172051, 11676494, 12759755, 14600151]; SLC26A3 [PMID 7574487, 11101628, 11172051, 11676494, 12759755, 14600151]; SLC26A7 [PMID 7574487, 11101628, 11172051, 11676494, 12759755, 14600151]; SLC26A9 [PMID 7574487, 11101628, 11172051, 11676494, 12759755, 14600151]; SLC4A1 [PMID 7574487, 11101628, 11172051, 11302728, 11676494, 12027221 and 2 more]; SLC4A10 [PMID 7574487, 11101628, 11172051, 11676494, 14600151, 14722772]; SLC4A2 [PMID 7574487, 11101628, 11172051, 11302728, 11676494, 12027221 and 2 more]; SLC4A7 [PMID 7574487, 10993873, 11101628, 11172051, 11676494, 11875267 and 2 more]; SLC4A8 [PMID 7574487, 11101628, 11172051, 11676494, 14600151, 14722772]; SLC4A9 [PMID 7574487, 11101628, 11172051, 11302728, 11676494, 12027221 and 2 more]; SLC5A1 [PMID 2490366, 7574487, 8063771, 11024018, 11034615, 11101628 and 4 more]; SLC7A9 [PMID 7574487, 11076394, 11076396, 11101628, 11172051, 11676494 and 2 more]; SLCO1A2 [PMID 7574487, 8787677, 9007731, 9334206, 11101628, 11172051 and 3 more]; SLCO1B1 [PMID 7574487, 9007731, 9334206, 10358072, 11101628, 11172051 and 3 more]; SLCO1C1 [PMID 7574487, 9007731, 9334206, 11101628, 11172051, 11676494 and 2 more]; SLCO2A1 [PMID 7574487, 8787677, 9334206, 11101628, 11172051, 11676494 and 2 more]; SLCO2B1 [PMID 7574487, 9007731, 9334206, 11101628, 11172051, 11676494 and 2 more]; SLCO3A1 [PMID 7574487, 8787677, 9007731, 9334206, 11101628, 11172051 and 3 more]; SLCO4A1 [PMID 7574487, 8787677, 9007731, 9334206, 11101628, 11172051 and 3 more].
CA12 catalyses a step that precedes the step catalysed by TCIRG1 [PMID 7574487, 10224039, 11101628, 11172051, 11676494, 12628346 and 1 more].
CA12 controls consumption of carbon dioxide [PMID 7574487, 11101628, 11172051, 11676494, 14600151]; hydrogencarbonate [PMID 1311094, 2111324, 7574487, 7625839, 9054574, 9336012 and 14 more]; water [PMID 7574487, 11101628, 11172051, 11676494, 14600151].
CA12 controls production of carbon dioxide [PMID 1311094, 2111324, 7574487, 7625839, 9054574, 9336012 and 14 more]; hydrogencarbonate [PMID 7574487, 11101628, 11172051, 11676494, 14600151]; water [PMID 1311094, 2111324, 7574487, 7625839, 9054574, 9336012 and 14 more].
CA12 controls transport of the chemical decanoate [PMID 16858612].